preQ0 biosynthesis

Organism: Escherichia coli K-12 MG1655
Source: EcoCyc 27.1

Reactions in order:
1. GTP + H2O => H+ + formate + 7,8-dihydroneopterin 3'-triphosphate (EC 3.5.4.16; GTP-CYCLOHYDRO-I-RXN)
   enzyme: GTP cyclohydrolase I, encoded by folE (b2153); cofactors: Zn2+; activated by K+, UTP (allosteric), K+ (allosteric), a divalent cation (allosteric); inhibited by tetrahydrobiopterin (allosteric), dGTP (competitive), GDP (competitive), dTTP (competitive), ADP (competitive), ATP (competitive), UTP (competitive), phosphate (uncompetitive), guanosine tetraphosphate (competitive), phosphate, L-ascorbate, a chelate-complex; Km GTP 100 µM; evidence: experimental, PMID 8618856, 11056154, 11087827, 12297008. Note: Purification of the enzyme reported in [PMID 4296838, 821948] used E. coli B. The source of the enzyme reported in [PMID 1459137] is unclear.
2. 7,8-dihydroneopterin 3'-triphosphate + H2O => 6-carboxy-5,6,7,8-tetrahydropterin + acetaldehyde + PPPi + H+ (EC 4.1.2.50; RXN0-5507)
   enzyme: 6-carboxy-5,6,7,8-tetrahydropterin synthase, encoded by queD (b2765); Km sepiapterin 1800 µM; kcat sepiapterin 0.0721667 /s; evidence: experimental, PMID 19231875, 24816091, 24990950
3. H+ + 6-carboxy-5,6,7,8-tetrahydropterin => 7-carboxy-7-deazaguanine + ammonium (EC 4.3.99.3; RXN0-6575)
   enzyme: 7-carboxy-7-deazaguanine synthase, encoded by queE (b2777); evidence: computational, PMID 19354300
4. 7-carboxy-7-deazaguanine + ammonium + ATP => H+ + preQ0 + ADP + phosphate + H2O (EC 6.3.4.20; RXN-12093)
   enzyme: 7-cyano-7-deazaguanine synthase, encoded by queC (b0444); evidence: experimental, PMID 16199558

Genes (4): folE, queD, queE, queC

Identifier: PWY-6703
Synonyms: deazapurine biosynthesis; 7-cyano-7-deazaguanine biosynthesis; 7-cyano-7-carbaguanine biosynthesis
Pathway class: Secondary Metabolites Biosynthesis
Linked pathways: preQ0 -> queuosine biosynthesis I (de novo)
Evidence: experimental

Summary:
7-Deazapurines are compounds that contain pyrrolopyrimidine functional groups (similar to purines, but lackinging one of the nitrogens in the pentameric ring). These compounds form a structurally diverse class of nucleoside analogues that often possess antibiotic, antineoplastic, or antiviral activities.

An important 7-deazapurine compound is queuosine, a modified nucleoside that is present in certain tRNAs in bacteria and most eukaryotes (with the exception of mycoplasmas and yeast), but not in the archaea [PMID 12697167]. The pathway describing the biosynthesis of queuosine can be found at queuosine biosynthesis I (de novo).

The biosynthesis of all 7-deazapurines proceeds via the common intermediate preQ0, which is produced in four steps from the nucleotide GTP. The pathway starts with the conversion of GTP to 7,8-dihydroneopterin 3'-triphosphate by GTP cyclohydrolase 1, an enzyme that is also involved in the biosynthesis of tetrahydropteroyl mono-L-glutamate. 7,8-dihydroneopterin 3'-triphosphate is converted to 6-carboxy-5,6,7,8-tetrahydropterin by the action of 6-carboxy-5,6,7,8-tetrahydropterin synthase. 

This intermediate is converted to 7-carboxy-7-deazaguanine by an unusual transformation catalyzed by 7-carboxy-7-deazaguanine synthase (BSU13740), a member of the radical SAM enzyme superfamily. The corresponding E. coli enzyme has not yet been identified, but an ortholog, queE, exists.

Finally, the carboxylate moiety of 7-carboxy-7-deazaguanine is converted to a nitrile in an ATP-dependent reaction in which ammonia serves as the nitrogen source. The reaction is catalyzed by 7-cyano-7-deazaguanine synthase, generating the final product, preQ0 [PMID 19354300].
